Fam3b (MGI:MGI:1270150)
GO-CAM causal activity model. Organism: Mus musculus.

Other statements:
- Fam3b (located in nuclear envelope lumen) [PMID 11707072]